Olgotrelvir (USAN)
KEGG drug D12777

Properties:
- Formula: C22H30N4O7S
- Exact mass: 494.1835
- Mol weight: 494.56

Efficacy:
- Antiviral

Targets:
- SARS coronavirus 3C-like proteinase
- CTSL

Pathways of the targets:
- Autophagy - animal (hsa04140)
- Phagosome (hsa04145)
- Antigen processing and presentation (hsa04612)
- Viral genome structure (ko03230)
- Virion - Coronavirus (ko03262)
- Coronavirus disease - COVID-19 (ko05171)

Class:
- Antiviral
- DG03174  Anti-SARS-CoV-2 agent
- DG03347  COVID 3CL protease inhibitor

Classification:
- Drug groups > Antiviral > DG03174  Anti-SARS-CoV-2 agent > DG03347  COVID 3CL protease inhibitor > DG03293  Olgotrelvir
- Target-based classification of drugs > Peptidases and inhibitors > Cysteine peptidases > Papain family > CTSL
- Antimicrobials > Antivirals > Polyprotein cleavage inhibitor > SARS-CoV 3C protease inhibitor

Comment:
- Treatment of SARS-CoV-2 infection
- Chemical structure group: DG03293

Cross-references:
- CAS: 2763596-71-8
- PubChem: 497621190
